Possible Homo sapiens genes, matched automatically to the figure's text: SRF, CRP, GDNF, S100B, BMP4
Possible Mus musculus genes, matched automatically to the figure's text: Srf, Crp, Gdnf, S100b, Bmp4

Caption: Schematic representation of blood-brain barrier (BBB) alteration in cerebral microbleeds (CMBs). Cell-cell interactions in the neurovascular unit indicate the breakdown of BBB and promote CMBs development. VEGF, CRP, sICAM, MPO, IL-6, and E-selectin contribute to endothelial dysfunction. Serum Response Factor (SRF) and its MRTF cofactors play a vital role in cerebral microvascular integrity through regulating EC junction components and basement membrane proteins. Matrix metalloproteinases (MMPs) derived from microglia and astrocytes are associated with the degradation of TJs and ECM, exacerbating the injury of the vascular wall. S100B derived from astrocytes is able to promote the release of oxidative stress mediators and pro-inflammatory cytokines, resulting in further BBB breakdown and the development of CMBs. At the same time, the cytokines derived from microglia and astrocytes play a role in endothelial dysfunction, such as glia-derived neurotrophic factor (GDNF), fibroblast growth factor (FGF), angiopoietin 1 (Ang-1), and IFN-γ. Recent studies also suggest a role of pericytes in the development of CMBs through the bone morphogenetic protein 4 (BMP4) pathway, which is related to astrogliogenesis and inhibits oligodendrocyte differentiation.
Paper: Dysfunction of the Blood-brain Barrier in Cerebral Microbleeds: from Bedside to Bench. Hai-ling Wang, et al. Aging Dis. 2021 Dec;12(8):1898-1919. PMC8612614, F3
Pathway figure: Dysfunction of the Blood-brain Barrier in Cerebral Microbleeds: from Bedside to Bench
